rad54l (ZFIN:ZDB-GENE-040426-968)
GO-CAM causal activity model. Organism: Danio rerio.

Annotated activities:
- rad54l has ATP-dependent activity, acting on DNA [direct assay: PMID 15806108]
- rad54l has DNA binding [sequence similarity: PMID 15806108]